Organism: Homo sapiens
Source: Lambert2018, binding domain

Members (16):
1. POU1F1, POU2F1, POU2F2, POU2F3, POU3F1, POU3F2, POU3F3, POU3F4, POU4F1, POU4F2, POU4F3, POU5F1, POU5F1B, POU5F2, POU6F1, POU6F2

Category: Homeodomain; POU